Indan-1-ol (cpd01177) in ModelSEED biochemistry

formula C9H10O, charge 0, mass 134.0; SMILES OC1CCc2ccccc21; InChIKey YIAPLDFPUUJILH-UHFFFAOYSA-N

Synonyms: 1-indanol

KEGG C01710; MetaCyc 1-INDANOL

Consumed in:
- NAD + Indan-1-ol <=> NADH + H+ + Indanone (rxn02558, EC 1.1.1.112)
- NADP + Indan-1-ol <=> NADPH + H+ + Indanone (rxn02559, EC 1.1.1.112)
- Indan-1-ol + NAD-P-OR-NOP <=> H+ + Indanone + NADH-P-OR-NOP (rxn19931, EC 1.1.1.112)